Liotrix Drug Metabolism (SMP0130680, PW132348)

Organism: Homo sapiens
Category: Metabolite Pathway / Metabolic

Proteins:
Solute carrier organic anion transporter family member 1B1 (SLCO1B1, Q9Y6L6)

Compounds and other labels in the diagram:
Liotrix; Liver

Summary:
Liotrix is a drug that is not metabolized by the human body as determined by current research and biotransformer analysis. Liotrix passes through the liver and is then excreted from the body mainly through the kidney.

References:
PMID 29126136, PMID 10358072, PMID 10601278, PMID 10644574